Caption: Roles of transforming growth factor beta (TGF-β) and Wnt signaling in bone strength maintenance. Bone strength depends on bone mineral density and bone microarchitecture; disturbances in any of them lead to increased risk of fractures. Human musculoskeletal disorders with mutations in TGF-β or Wnt family members have revealed the key role of these pathways in regulating bone strength. Thus, mutations in different TGF-β family members leading to an increased pool of active TGF-β and therefore an increased TGF-β signaling give rise to rare disorders characterized by low bone mineral density, alterations in bone microarchitecture and increased risk of fractures. This is the case of Marfan (MFS) and Loeys–Dietz (LDS) syndromes and Camurati–Engelmann disease (CED), with mutations in FBN1 (Fibrillin-1), TGFβ receptors (TGFβR1 and TGFβR2) and LAP, respectively. In the case of the Wnt pathway, mutations leading to increased Wnt signaling can cause high bone mass disorders, whereas inactivating mutations of the Wnt pathway are associated to low bone mass disorders with different ranges of severities. Thus, heterozygous mutations in Wnt1 or SNPs in Wnt16 can lead to osteoporosis (OP) whereas homozygous mutations of Wnt1 cause osteogenesis imperfecta (OI). Moreover, autosomal recessive loss of function mutations in LRP5 are known to cause the rare osteoporosis pseudoglioma syndrome (OPPG) characterized by extremely severe childhood onset osteoporosis. For definitions of other abbreviations, please see the main text. Red arrow increased expression; green arrow decreased expression.
Paper: Deciphering the Relevance of Bone ECM Signaling. Natividad Alcorta-Sevillano, et al. Cells. 2020 Dec;9(12):2630. PMC7762413, F1
Pathway figure: Roles of transforming growth factor beta (TGFB) and Wnt signaling in bone strength maintenance
